Model for the YcgF/YcgE-controlled small regulatory protein network
The BLUF-EAL protein YcgF acts as a direct anti-repressor in a blue-light response of Escherichia coli. Natalia Tschowri, et al. Genes Dev. 2009 Feb 15;23(4):522-534. PMC2648647, F7

Model for the YcgF/YcgE-controlled small regulatory protein network. At the top of the network, YcgF acts as a direct antagonist for the MerR-like regulator YcgE. The roles of the N- and C-terminal domains of YcgF and YcgE are indicated (for details, see the Discussion). Inactivation of YcgE results in the induction of eight small proteins (YcgZ, YmgA, YmgB, YmgC, YliL, YnaK, Bdm, and YbgS; all between 71 and 126 amino acids long). YcgE directly represses the ycgZ-ymgABC operon and down-regulates also yliL and ynaK by yet uncharacterized mechanisms. Among the small proteins induced, YmgA and YmgB activate the Rcs phosphorelay pathway, and YcgZ has a weak opposite effect. Expression of the small protein genes bdm and ybgS (but not yliL and ynaK) is activated by YmgB. The bdm gene is a known member of the RcsB regulon; how YmgB affects the ybgS gene has yet to be clarified (therefore, ybgS is not included in the figure). Several signals are integrated by the YcgF/YcgE pathway: Blue light affects the activity of YcgF protein; low temperature induces the expression of YcgF, YcgE, and σS; and starvation (and other stresses) results in σS accumulation due to post-transcriptional control mechanisms. For further details and references, see the Discussion.
